# RutR regulon

Organism: Loktanella vestfoldensis SKA53
Source: RegPrecise 3
Regulator type: Transcription factor
Regulation mode: repressor
Size: 12 genes in 4 operons
Method: comparative genomics reconstruction; positions are relative to the first gene's start codon

Regulated operons:
Operon deoC-ald
  Site: GTTTGACCAATTGGTCAAAA at -59 (score 6.2)
  deoC (SKA53_09929): Deoxyribose-phosphate aldolase (EC 4.1.2.4)
  ald (SKA53_09934): Aldehyde dehydrogenase (EC 1.2.1.3)
Operon rutR
  Site: GTTTGACCAGATGGTCAAAA at -143 (score 6)
  rutR (SKA53_10679): Transcriptional regulator RutR of pyrimidine catabolism, TetR family
Operon pydX-pydA
  Site: AATTTACCGTTTGATAAAAA at -67 (score 5.8)
  pydX (SKA53_10689): Pyridine nucleotide-disulphide oxidoreductase associated with reductive pyrimidine catabolism
  pydA (SKA53_10684): Dihydropyrimidine dehydrogenase [NADP+] (EC 1.3.1.2)
Operon pydC-SKA53_10669-pydB-pytA-pytB-pytC-pytD
  Site: TTTTGACCATCTGGTCAAAC at -39 (score 5.9)
  pydC (SKA53_10674): Beta-ureidopropionase (EC 3.5.1.6)
  SKA53_10669: Hypothetical protein
  pydB (SKA53_10664): phenylhydantoinase
  pytA (SKA53_10659): Pyrimidine ABC transporter, ATP-binding protein
  pytB (SKA53_10654): Pyrimidine ABC transporter, permease protein 1
  pytC (SKA53_10649): Pyrimidine ABC transporter, permease protein 2
  pytD (SKA53_10644): Pyrimidine ABC transporter, substrate-binding protein

Biological process: Pyrimidine utilization
Effector: Uracil
Regulator family: TetR
Regulator locus tag: SKA53_10679
Regulog: RutR - Rhodobacterales
